A drug

[Properties]
Formula: C20H15ClFN5O5S2
Exact mass: 523.0187
Mol weight: 523.95

[Efficacy]
Platelet aggregation inhibitor, Purinergic receptor P2Y12 antagonist

[Targets]
P2RY12

[Pathways of the targets]
Platelet activation (hsa04611)

[Class]
Blood modifier agent
DG01809  P2Y12 receptor antagonist

This drug is Elinogrel (USAN/INN).
KEGG drug D09607

[Classification]
Drug groups > Blood modifier agent > DG01809  P2Y12 receptor antagonist > DG01295  Elinogrel
Target-based classification of drugs > G Protein-coupled receptors > Rhodopsin family > Purine / pyrimidine > P2RY12

[Comment]
Chemical structure group: DG01295

[Cross-references]
CAS: 936500-94-6
PubChem: 124490347
LigandBox: D09607
